MNXR167835: reaction in the MetaNetX namespace

Reaction: hexadecanoate + 2-(5Z,8Z,11Z,14Z)-eicosatetraenoyl-sn-glycero-3-phosphocholine + H(+) = 1-hexadecanoyl-2-(5Z,8Z,11Z,14Z-eicosatetraenoyl)-sn-glycero-3-phosphocholine + H2O
Mass and charge balanced.
Compounds:
- hexadecanoate (MNXM108; chebi:7896), C16H31O2, charge -1, SMILES CCCCCCCCCCCCCCCC(=O)[O-]
- 2-(5Z,8Z,11Z,14Z)-eicosatetraenoyl-sn-glycero-3-phosphocholine (MNXM1369680; chebi:76079), C28H50NO7P, charge 0, SMILES CCCCC/C=C\C/C=C\C/C=C\C/C=C\CCCC(=O)O[C@H](CO)COP(=O)([O-])OCC[N+](C)(C)C
- H(+) (MNXM1; mnx:PROTON), H, charge 1, SMILES [H+]
- 1-hexadecanoyl-2-(5Z,8Z,11Z,14Z-eicosatetraenoyl)-sn-glycero-3-phosphocholine (MNXM13925; chebi:73003), C44H80NO8P, charge 0, SMILES CCCCC/C=C\C/C=C\C/C=C\C/C=C\CCCC(=O)O[C@H](COC(=O)CCCCCCCCCCCCCCC)COP(=O)([O-])OCC[N+](C)(C)C
- H2O (WATER; mnx:WATER), H2O, charge 0, SMILES [H]O[H]

The same reaction in each source database:
- Rhea 40571: 1-hexadecanoyl-2-(5Z,8Z,11Z,14Z-eicosatetraenoyl)-sn-glycero-3-phosphocholine + H2O = 2-(5Z,8Z,11Z,14Z)-eicosatetraenoyl-sn-glycero-3-phosphocholine + hexadecanoate + H(+)
